Relations of Homo sapiens CDK6 in INOH, through Pathway Commons
The pairs below are inferred automatically from reactions and complexes. Any citations are for those, not for the pair itself. Where INOH names a whole class, such as kinases, every member is listed, tested or not.

CDK6 changes the state of AKT1 [PMID 13678960, 15996891, 16303314]; AKT2 [PMID 13678960, 15996891, 16303314]; AKT3 [PMID 13678960, 15996891, 16303314].
CDK6 controls phosphorylation of AKT1 [PMID 15996891, 16303314]; AKT2 [PMID 15996891, 16303314]; AKT3 [PMID 15996891, 16303314].